Cytochrome c oxidase subunit 1 (gene COX1, UniProt B1NZU1, BMDBP00065)

Organism: Bos taurus
Type: enzyme
General function: Energy production and conversion
Specific function: Cytochrome c oxidase is the component of the respiratory chain that catalyzes the reduction of oxygen to water. Subunits 1-3 form the functional core of the enzyme complex. CO I is the catalytic subunit of the enzyme. Electrons originating in cytochrome c are transferred via the copper A center of subunit 2 and heme A of subunit 1 to the bimetallic center formed by heme A3 and copper B.

Associated metabolites:
Copper; Iron; Heme

Pathways:
Energy metabolism; Oxidative phosphorylation